Reaction: 2-oxoglutarate + NH4(+) + H2O2 = O2 + L-glutamate + H2O
Mass and charge balanced.
Compounds:
- 2-oxoglutarate (MNXM1368744; chebi:16810), C5H4O5, charge -2, SMILES O=C([O-])CCC(=O)C(=O)[O-]
- NH4(+) (MNXM729302; chebi:28938), H4N, charge 1, SMILES [H][N+]([H])([H])[H]
- H2O2 (MNXM732620; chebi:16240), H2O2, charge 0, SMILES [H]OO[H]
- O2 (MNXM735438; chebi:15379), O2, charge 0, SMILES O=O
- L-glutamate (MNXM741173; chebi:29985), C5H8NO4, charge -1, SMILES [NH3+][C@@H](CCC(=O)[O-])C(=O)[O-]
- H2O (WATER; mnx:WATER), H2O, charge 0, SMILES [H]O[H]

The same reaction in each source database:
- KEGG: L-Glutamate + Oxygen + H2O <=> 2-Oxoglutarate + Ammonia + Hydrogen peroxide
- MetaCyc: L-glutamate + H2O + dioxygen => 2-oxoglutarate + ammonium + hydrogen peroxide
- Rhea: L-glutamate + O2 + H2O = 2-oxoglutarate + H2O2 + NH4(+)
- SABIO-RK: H2O + L-Glutamate + O2 = NH3 + H2O2 + 2-Oxoglutarate
- ModelSEED: H2O + O2 + L-Glutamate = NH3 + 2-Oxoglutarate + H2O2
- ModelSEED: H2O + O2 + L-Glutamate = 2-Oxoglutarate + H2O2 + NH4+

Names: L-glutamate:oxygen oxidoreductase (deaminating); L-Glutamate:oxygen oxidoreductase (deaminating); L-glutamate oxidase; L-glutamic acid oxidase; R00250; glutamate (acceptor) dehydrogenase; glutamate oxidase; glutamic acid oxidase; glutamic dehydrogenase (acceptor); L-amino-acid oxidase
EC numbers: 1.4.3.11 (L-glutamate oxidase); 1.4.3.2 (L-amino-acid oxidase)
Source identifiers: KEGG R00250, MetaCyc L-GLUTAMATE-OXIDASE-RXN, Rhea 20728, SABIO-RK 758, ModelSEED rxn00185, ModelSEED rxn42741
MetaNetX MNXR106439
